Cysteamine (USAN)
KEGG drug D03634
Also called: Mercaptamine (INN)

Properties
* Formula: C2H7NS
* Exact mass: 77.0299
* Mol weight: 77.15

Efficacy
* Anti-urolithic (cysteine calculi)

Classification
* Anatomical Therapeutic Chemical (ATC) classification > A ALIMENTARY TRACT AND METABOLISM > A16 OTHER ALIMENTARY TRACT AND METABOLISM PRODUCTS > A16A OTHER ALIMENTARY TRACT AND METABOLISM PRODUCTS > A16AA Amino acids and derivatives > A16AA04 Mercaptamine
* Anatomical Therapeutic Chemical (ATC) classification > S SENSORY ORGANS > S01 OPHTHALMOLOGICALS > S01X OTHER OPHTHALMOLOGICALS > S01XA Other ophthalmologicals > S01XA21 Mercaptamine
* New drug approvals in Europe [br08329.html] > European public assessment reports (EPAR) authorised medicine

Comment
* Same as: C01678
* ATC code: A16AA04 S01XA21
* Chemical structure group: DG02658
* Product (DG02658): D03635<JP/US> D10468<JP/US>

Cross-references
* CAS: 60-23-1
* PubChem: 17397738
* ChEBI: 17141
* PDB-CCD: DHL[PDBj]
* LigandBox: D03634
* J-GLOBAL: J62.801H
